Nogales2020 - Genome-scale metabolic network of Pseudomonas putida (iJN1462) (BioModels BIOMD0000001093): Biotin metabolism
Organism: Pseudomonas putida
8 reactions and 5 genes.
The model assigns no subsystems; reactions are grouped by the KEGG pathway of their KEGG reaction, so a group may be only a fragment of its pathway.

reaction | equation | compartment | EC | gene rule | PMID
OGMEACPD: 3-Oxo-glutaryl-[ACP] methyl ester dehydratase | 3-Hydroxyglutaryl-[acyl-carrier protein] methyl ester => Enoylglutaryl-[acyl-carrier protein] methyl ester + H2O | cytosol | 4.2.1.59 | fabZ [PP_1602] | -
EGMEACPR: Enoylglutaryl-[ACP] methyl ester reductase | Enoylglutaryl-[acyl-carrier protein] methyl ester + H+ + Nicotinamide adenine dinucleotide phosphate - reduced => Glutaryl-[acyl-carrier protein] methyl ester + Nicotinamide adenine dinucleotide phosphate | cytosol | 1.3.1.10 | - | -
OPMEACPD: 3-Oxo-pimeloyl-[ACP] methyl ester dehydratase | 3-Hydroxypimeloyl-[acyl-carrier protein] methyl ester => Enoylpimeloyl-[acyl-carrier protein] methyl ester + H2O | cytosol | 4.2.1.59 | fabZ [PP_1602] | -
EPMEACPR: Enoylpimeloyl-[ACP] methyl ester reductase | Enoylpimeloyl-[acyl-carrier protein] methyl ester + H+ + Nicotinamide adenine dinucleotide phosphate - reduced => Nicotinamide adenine dinucleotide phosphate + Pimeloyl-[acyl-carrier protein] methyl ester | cytosol | 1.3.1.10 | - | -
PMEACPE: Pimeloyl-[ACP] methyl ester esterase | H2O + Pimeloyl-[acyl-carrier protein] methyl ester => Methanol + Pimeloyl-[acyl-carrier protein] | cytosol | 3.1.1.85 | bioH [PP_0364] | -
AOXSr2: 8-amino-7-oxononanoate synthase | L-Alanine + Pimeloyl-[acyl-carrier protein] => 8-Amino-7-oxononanoate + Acyl carrier protein + CO2 | cytosol | 2.3.1.47 | bioF [PP_0363] | -
AMAOTr: Adenosylmethionine-8-amino-7-oxononanoate transaminase | 8-Amino-7-oxononanoate + S-Adenosyl-L-methionine <=> S-Adenosyl-4-methylthio-2-oxobutanoate + 7,8-Diaminononanoate | cytosol | 2.6.1.62 | bioA [PP_4984] | -
DBTS: Dethiobiotin synthase | ATP + CO2 + 7,8-Diaminononanoate => ADP + Dethiobiotin + 3 H+ + Phosphate | cytosol | 6.3.3.3 | bioD [PP_0366] | -

Genes: bioA, bioF, fabZ, bioH, bioD